TIMM9 (translocase of inner mitochondrial membrane 9 homolog (yeast))
Signalling relations curated in SPIKE. Organism: Homo sapiens.

- Interacts with: TIMM10 (Y2H) [PMID 14726512, 17145710]; TIMM10B (Y2H) [PMID 17145710]; TIMM22 (Y2H) [PMID 17145710]